Thrombins (cpd28265) in ModelSEED biochemistry

Synonyms: a thrombin; activated factor II; factor IIa

MetaCyc Thrombins

Formed in:
- Prothrombins <=> 2 Peptides + Thrombins (rxn18101, EC 3.4.21.60)
- H2O + Prothrombins <=> N-Terminal amino acid + Thrombins + Peptides-holder (rxn40672, EC 3.4.21.6, 3.4.21.60)